Synaptic adhesion molecule
Organism: Homo sapiens
Source: NeuronChatDB

Ligand -> receptor pairs (+ joins subunits):
NRXN1 -> NLGN1
NRXN2 -> NLGN2
NRXN3 -> NLGN3
NRXN2 -> NLGN1
NRXN3 -> NLGN1
NRXN1 -> NLGN2
NRXN3 -> NLGN2
NRXN1 -> NLGN3
NRXN2 -> NLGN3
NRXN1 -> NLGN4X
NRXN2 -> NLGN4X
NRXN3 -> NLGN4X
NRXN1 -> NLGN4Y
NRXN2 -> NLGN4Y
NRXN3 -> NLGN4Y

Ligand-side genes: NRXN1 (Neurexin-1); NRXN2 (Neurexin-2); NRXN3 (Neurexin-3)
Receptor genes: NLGN1 (Neuroligin-1); NLGN2 (Neuroligin-2); NLGN3 (Neuroligin-3); NLGN4X (Neuroligin-4, X-linked); NLGN4Y (Neuroligin-4, Y-linked)